MNXR198876: D-aspartate transport, extracellular

Reaction: D-Aspartate [side 1] = D-Aspartate [side 2]
Mass and charge balanced. Transport between compartments.
Compounds:
- D-Aspartate (MNXM1364498; biggM:asp__D)

The same reaction in each source database:
- BiGG ASPDTDe (D-aspartate transport, extracellular): D-Aspartate [extracellular] = D-Aspartate [cytosol]
- BiGG ASPDxt (D-aspartate transport, peroxisomal): D-Aspartate [cytosol] = D-Aspartate [peroxisome]
- BiGG EX_asp__D_e (D-Aspartate exchange): D-Aspartate [model boundary] = D-Aspartate [extracellular]
